# CACNA1C mutation
KEGG variant 775v1, Homo sapiens
Type: Loss of function
Gene: CACNA1C  voltage-dependent L-type calcium channel subunit alpha-1C isoform 18

Variations
  mutations; OmimVar: 114205

Networks
  Calcium signaling (nt06528)

Diseases
  Brugada syndrome (H00728)
  Neurodevelopmental disorder with hypotonia, language delay, and skeletal defects with or without seizures (H02856)

References
  Chen L et al. Ventricular voltage-gated ion channels: Detection, characteristics, mechanisms, and drug safety evaluation. Clin Transl Med 11:e530 (2021) doi:10.1002/ctm2.530
  Antzelevitch C et al. Loss-of-function mutations in the cardiac calcium channel underlie a new clinical entity characterized by ST-segment elevation, short QT intervals, and sudden cardiac death. Circulation 115:442-9 (2007) doi:10.1161/CIRCULATIONAHA.106.668392
  Rodan LH et al. Phenotypic expansion of CACNA1C-associated disorders to include isolated neurological manifestations. Genet Med 23:1922-1932 (2021) doi:10.1038/s41436-021-01232-8
